MNXR151933: S-adenosyl-L-methionine:3,4-dihydroxy-5-polyprenylbenzoate 3-O-methyltransferase

Reaction: S-adenosyl-L-homocysteine + H(+) + 3-Polyprenyl-4-hydroxy-5-methoxybenzoate = S-adenosyl-L-methionine + 3,4-Dihydroxy-5-polyprenylbenzoate
Mass and charge balanced.
Compounds:
- S-adenosyl-L-homocysteine (MNXM1102167; chebi:57856), C14H20N6O5S, charge 0, SMILES NC1=NC=NC2=C1N=CN2[C@@H]1O[C@H](CSCC[C@H]([NH3+])C(=O)[O-])[C@@H](O)[C@H]1O
- H(+) (MNXM1; mnx:PROTON), H, charge 1, SMILES [H+]
- 3-Polyprenyl-4-hydroxy-5-methoxybenzoate (MNXM737010; chebi:81182), C18H24O4, charge 0, SMILES COC1=CC(C(=O)O)=CC(C/C=C(\C)CCC=C(C)C)=C1O
- S-adenosyl-L-methionine (MNXM1363767; chebi:59789), C15H23N6O5S, charge 1, SMILES C[S+](CC[C@H]([NH3+])C(=O)[O-])C[C@H]1O[C@@H](N2C=NC3=C2N=CN=C3N)[C@H](O)[C@@H]1O
- 3,4-Dihydroxy-5-polyprenylbenzoate (MNXM739464; keggC:C17554), C17H22O4, charge 0, SMILES CC(C)=CCC/C(C)=C/CC1=CC(C(=O)O)=CC(O)=C1O
EC numbers: 2.1.1.114 (polyprenyldihydroxybenzoate methyltransferase)

The same reaction in each source database:
- KEGG R08771 (S-adenosyl-L-methionine:3,4-dihydroxy-5-polyprenylbenzoate 3-O-methyltransferase): 3,4-Dihydroxy-5-polyprenylbenzoate + S-Adenosyl-L-methionine <=> 3-Methoxy-4-hydroxy-5-polyprenylbenzoate + S-Adenosyl-L-homocysteine
